Caption: Solid-phase natural product synthesis by assembly line enzymes. (A) An amide bond-forming condensation reaction during the proposed pathway for SW-163D biosynthesis. (B) The NRPS that constructs SW-163D, showing the nascent intermediates tethered to each thiolation domain. C = condensation, A = adenylation, T= thiolation, E = epimerization, MT = methyltransferase, TE = thioesterase.
Paper: Natural Products Version 2.0: Connecting Genes to Molecules. Christopher T. Walsh, et al. J Am Chem Soc. ;132(8):2469-2493. PMC2828520, F6
Pathway figure: Solid-phase natural product synthesis by assembly line enzymes
